NMDA glutamate receptor activity co-activated by glycine and involving GRIN1 and GRIN2B (Human)
GO-CAM causal activity model. Organism: Homo sapiens.
Gene products: GRIN1, GRIN2B

Steps, upstream to downstream:
1. NMDA glutamate receptor activity, enabled by GRIN1 [PMID 24272827, PMID 38538865]
   occurs in: postsynaptic membrane (part of neuron) [GO_REF:0000024]
   part of: monoatomic cation transmembrane transport (part of regulation of synaptic plasticity) [PMID 24272827, PMID 38538865]
   small-molecule activator (+): glycine
   directly positively regulates (+) step 3 (NMDA selective glutamate receptor complex NMDA glutamate receptor activity) [GO_REF:0000024]
2. NMDA glutamate receptor activity, enabled by GRIN2B [PMID 24272827, PMID 38538865]
   occurs in: postsynaptic membrane (part of neuron) [GO_REF:0000024]
   part of: monoatomic cation transmembrane transport (part of regulation of synaptic plasticity) [PMID  24272827, PMID 38538865]
   small-molecule activator (+): L-glutamate(1-)
   directly positively regulates (+) step 3 (NMDA selective glutamate receptor complex NMDA glutamate receptor activity) [GO_REF:0000024]
3. NMDA glutamate receptor activity, enabled by NMDA selective glutamate receptor complex (made of GRIN1, GRIN2B) [PMID 24272827, PMID 38538865]
   sodium(1+) + calcium(2+) => sodium(1+) + calcium(2+) [PMID  24272827, PMID 24272827, PMID 38538865]
   occurs in: postsynaptic membrane (part of neuron) [GO_REF:0000024]
   part of: monoatomic cation transmembrane transport (part of regulation of synaptic plasticity) [PMID 24272827, PMID 38538865]